Organism: Mus musculus

Ligands in cell-cell communication lists:
1. Rac1 (Ras-related C3 botulinum toxin substrate 1): listed by Ding 2016

Receptor: Trio
Protein name: Triple functional domain protein